Schematic diagrams of the CWI pathway (A) and the HOG pathway (B) in S
Coordination of the Cell Wall Integrity and High-Osmolarity Glycerol Pathways in Response to Ethanol Stress in Saccharomyces cerevisiae. Nisarut Udom, et al. Appl Environ Microbiol. 2019 Aug 1;85(15):e00551-19. PMC6643247, FIG 1

Schematic diagrams of the CWI pathway (A) and the HOG pathway (B) in S. cerevisiae.

Text mining of the figure suggests these Homo sapiens genes: MAPK1, CDC42, GNAL, MAPK14, MAP2K4, MID2, RIMS1, HMBOX1, MAPK8, MAPK11, MAPK9, MAPK3, MAPK12, MAPK13, GNAS, MAP2K6, MAP2K7, MAPKAP1, TMEM50A, BUB1B, MAP2K3, STK24, MAPK10, MAP2K5
